Pathway: hydrogen sulfide biosynthesis
Organism: Bacillus cereus (strain ATCC 10987 / NRS 248)

Class: Sulfur metabolism

Sub-pathway: sulfite from sulfate
Member: Adenosine 5'-phosphosulfate reductase, gene cysH (BCE_1544), UniProt Q73B76, EC 1.8.4.10
  [thioredoxin]-disulfide + sulfite + AMP + 2 H(+) = adenosine 5'-phosphosulfate + [thioredoxin]-dithiol [RHEA:21976]
  Cofactors: [4Fe-4S] cluster
  Location: Cytoplasm
  Evidence for the pathway: by sequence model
Step 1 of 3: Sulfate adenylyltransferase, gene sat (BCE_1545), UniProt Q73B75, EC 2.7.7.4
  sulfate + ATP + H(+) = adenosine 5'-phosphosulfate + diphosphate [RHEA:18133]
  Evidence for the pathway: by sequence model
